One subsystem of Kluyveromyces_marxianus-GEM, a genome-scale metabolic model of Kluyveromyces marxianus: 14 reactions and 11 genes.

- H+ + menaquinone + NADH ⇌ menaquinol + NAD in the mitochondrion. H+[m]+menaquinone[m]+NADH[m]<=>menaquinol[m]+NAD[m] (EC 1.6.5.2), encoded by KLMA_10429 or NDE1 or NDI1. KEGG R02964.
- H+ + NADH + phylloquinone ⇌ NAD + phylloquinol in the mitochondrion. H+[m]+NADH[m]+phylloquinone[m]<=>NAD[m]+phylloquinol[m] (EC 1.6.5.-), encoded by KLMA_10429 or NDE1 or NDI1. KEGG R03816.
- 2-oxoglutarate + L-tyrosine ⇌ 3-(4-hydroxyphenyl)pyruvate + L-glutamate in the cytoplasm. L-tyrosine:2-oxoglutarate aminotransferase (EC 2.6.1.1, 2.6.1.5, 2.6.1.9, 2.6.1.57), encoded by AAT1 or AAT2 or ARO8 or ARO8. KEGG R00734.
- 2-hexaprenyl-6-methoxyphenol + oxygen → 2-hexaprenyl-6-methoxy-1,4-benzoquinone + H2O in the mitochondrion. 2-hexaprenyl-6-methoxyphenol[m]+oxygen[m]=> 2-hexaprenyl-6-methoxy-1,4-benzoquinone[m]+H2O[m] (EC 1.14.13.-), encoded by COQ6. KEGG R04982.
- 2-hexaprenyl-6-methoxy-3-methyl-1,4-benzoquinone + H+ + NADPH + oxygen → 2-hexaprenyl-5-hydroxy-6-methoxy-3-methyl-1,4-benzoquinone + H2O + NADP(+) in the mitochondrion. 2-hexaprenyl-6-methoxy-3-methyl-1,4-benzoquinone[m]+H+[m]+NADPH[m]+oxygen[m]=> 2-hexaprenyl-5-hydroxy-6-methoxy-3-methyl-1,4-benzoquinone[m]+H2O[m]+NADP(+)[m] (EC 1.14.13.-), encoded by COQ7. KEGG R04984.
- 4-hydroxybenzoate + hexaprenyl diphosphate → 3-hexaprenyl-4-hydroxybenzoic acid + diphosphate + 2 H+ in the mitochondrion. 4-hydroxybenzoate[m]+hexaprenyl diphosphate[m]=>3-hexaprenyl-4-hydroxybenzoic acid[m]+diphosphate[m] (EC 2.5.1.-), encoded by COQ2. KEGG R05616.
- 4-hydroxybenzoate + nonaprenyl diphosphate → diphosphate + 2 H+ + nonaprenyl 4-hydroxybenzoate in the mitochondrion. solanesyl-diphosphate:4-hydroxybenzoate nonaprenyltransferase (EC 2.5.1.39), encoded by COQ2. KEGG R07273.
- 4-hydroxybenzoate + all-trans-polyprenyl diphosphate → 4-hydroxy-3-polyprenylbenzoate + diphosphate + 2 H+ in the mitochondrion. 4-hydroxybenzoate[m]+all-trans-polyprenyl diphosphate[m] => 4-hydroxy-3-polyprenylbenzoate[m]+diphosphate[m], encoded by COQ2. KEGG R05000.
- 2-polyprenyl-6-hydroxyphenol + S-adenosyl-L-methionine ⇌ 2-polyprenyl-6-methoxyphenol + H+ + S-adenosyl-L-homocysteine in the mitochondrion. 2-polyprenyl-6-hydroxyphenol[m]+S-adenosyl-L-methionine[m]<=>2-polyprenyl-6-methoxyphenol[m]+S-adenosyl-L-homocysteine[m], encoded by COQ3. KEGG R08769.
- 2-polyprenyl-6-methoxyphenol + oxygen → 2-polyprenyl-6-methoxy-1,4-benzoquinone + H2O in the mitochondrion. 2-polyprenyl-6-methoxyphenol[m]+oxygen[m] => 2-polyprenyl-6-methoxy-1,4-benzoquinone[m]+H2O[m], encoded by COQ6. KEGG R08773.
- 2-polyprenyl-6-methoxy-1,4-benzoquinone + S-adenosyl-L-methionine → 2-polyprenyl-3-methyl-6-methoxy-1,4-benzoquinone + H+ + S-adenosyl-L-homocysteine in the mitochondrion. 2-polyprenyl-6-methoxy-1,4-benzoquinone[m]+S-adenosyl-L-methionine[m] => 2-polyprenyl-3-methyl-6-methoxy-1,4-benzoquinone[m]+S-adenosyl-L-homocysteine[m], encoded by COQ5. KEGG R08774.
- 2-polyprenyl-3-methyl-6-methoxy-1,4-benzoquinone + H+ + NADPH + oxygen → 2-polyprenyl-3-methyl-5-hydroxy-6-methoxy-1,4-benzoquinone + H2O + NADP(+) in the mitochondrion. 2-polyprenyl-3-methyl-6-methoxy-1,4-benzoquinone[m]+H+[m]+NADPH[m]+oxygen[m] => 2-polyprenyl-3-methyl-5-hydroxy-6-methoxy-1,4-benzoquinone[m]+H2O[m]+NADP(+)[m], encoded by COQ7. KEGG R08775.
- 2-polyprenyl-3-methyl-5-hydroxy-6-methoxy-1,4-benzoquinone + S-adenosyl-L-methionine → S-adenosyl-L-homocysteine + ubiquinone-6 in the mitochondrion. 2-polyprenyl-3-methyl-5-hydroxy-6-methoxy-1,4-benzoquinone[m]+S-adenosyl-L-methionine[m] => S-adenosyl-L-homocysteine[m]+ubiquinone-6[m], encoded by COQ3.
- 3-polyprenyl-4,5-dihydroxybenzoate + S-adenosyl-L-methionine → 3-polyprenyl-4-hydroxy-5-methoxybenzoate + H+ + S-adenosyl-L-homocysteine in the mitochondrion. 3-polyprenyl-4,5-dihydroxybenzoate[m]+S-adenosyl-L-methionine[m] => 3-polyprenyl-4-hydroxy-5-methoxybenzoate[m]+S-adenosyl-L-homocysteine[m], encoded by COQ3. KEGG R08771.

Subsystem: Ubiquinone and other terpenoid-quinone biosynthesis